pyrrocorphinate (cpd24795) in ModelSEED biochemistry

formula C42H36N4NiO16, charge -8, mass 913.526; SMILES C[C@@]1(CC(=O)[O-])C2=Cc3c(CC(=O)[O-])c(CCC(=O)[O-])c4[n]3[Ni-2]35[N+]6=C(C=C7[C@@H](CCC(=O)[O-])[C@](C)(CC(=O)[O-])C(=CC(=[N+]23)[C@H]1CCC(=O)[O-])[NH+]75)C(=CC(=O)[O-])C(CCC(=O)[O-])=C6[CH-]4; InChIKey KIAHYABGXFSQNZ-MFRBLRMISA-F

Synonyms: Ni-sirohydrochlorin; {3,3',3'',3'''-[(7S,8S,12S,13S)-3,8,13,17-tetrakis(carboxymethyl)-8,13-dimethyl-7,8,12,13-tetrahydroporphyrin-2,7,12,18-tetrayl-kappa(4)N(21),N(22),N(23),N(24)]tetra[propanoato()10-]}nickelate(8-)

MetaCyc CPD-7564; ChEBI 136841

Formed in:
- 2 NH3 + Ni2+ + Precorrin 2 <=> 2 H2O + 3 H+ + pyrrocorphinate (rxn24587)
Consumed in:
- pyrrocorphinate + Donor-H2 <=> Acceptor + dihydrocorphinate (rxn24588)
- 2 H+ + pyrrocorphinate <=> Ni2+ + Sirohydrochlorin (rxn44776, EC 4.99.1.11)
- 2 H2O + 2 ATP + 2 L-Glutamine + pyrrocorphinate <=> 2 ADP + 2 Phosphate + 2 L-Glutamate + 2 H+ + dihydrocorphinate (rxn48136, EC 6.3.5.12)